MNXR144737: Free Fatty Acid composition for SA

Reaction: 101 hexadecanoate + 193 fa3 + 47 fa6 + 327 fa4 + 181 fa12 + 77 fa11 = 10 SA Free Fatty Acids
Not balanced or not checked.

The same reaction in each source database:
- ModelSEED rxn10882 (Free Fatty Acid composition for SA; SA_free_FA): 10.1 Palmitate + 7.7 fa11 + 18.1 fa12 + 19.3 fa3 + 32.7 fa4 + 4.7 fa6 = SA Free Fatty Acids
